Reaction: H2O + N-Formyl-Phe-Ala-Ser <-> Formate + Phe-Ala-Ser (SABIO-RK)
MetaNetX Reaction: MNXR131981

Arabidopsis thaliana: peptide deformylase (EC 3.5.1.88).
  H2O + N-Formyl-Phe-Ala-Ser => Formate + Phe-Ala-Ser; rate law Michaelis-Menten; recombinant; pH 7.5, 37 °C; Km(N-Formyl-Phe-Ala-Ser) 0.003 ± 0.0001 M, kcat 0.6 ± 0.1 s^-1